MNXR102573: Phosphatidylglycerol phosphate phosphatase (n-C18 3)

Reaction: Phosphatidylglycerol (dioctadec-9-12-15-trienoyl, n-C18 3) + phosphate = Phosphatidylglycerophosphate (dioctadec-9-12-15-trienoyl, n-C18 3) + H2O
Not balanced or not checked.
Compounds:
- Phosphatidylglycerol (dioctadec-9-12-15-trienoyl, n-C18 3) (MNXM147282; biggM:pg183_9_12_15)
- phosphate (MNXM9; chebi:43474), HO4P, charge -2, SMILES [H]OP(=O)([O-])[O-]
- Phosphatidylglycerophosphate (dioctadec-9-12-15-trienoyl, n-C18 3) (MNXM148431; biggM:pgp183_9_12_15)
- H2O (WATER; mnx:WATER), H2O, charge 0, SMILES [H]O[H]

The same reaction in each source database:
- BiGG PGPP183_9_12_15 (Phosphatidylglycerol phosphate phosphatase (n-C18 3)): Phosphate + Phosphatidylglycerol (dioctadec-9-12-15-trienoyl, n-C18 3) = H2O H2O + Phosphatidylglycerophosphate (dioctadec-9-12-15-trienoyl, n-C18 3)
